A compound

Properties:
Formula: C12H24N2O7
Exact mass: 308.1584
Mol weight: 308.3282

Pathways:
Phosphotransferase system (PTS) (map02060)

This compound is Glucoselysine.
KEGG compound C20978

Cross-references:
PubChem: 254741437
ChEBI: 138877
